Organism: Saccharomyces cerevisiae S288C
Source: CYC2008 curated catalogue

Subunits:
1. LSP1
2. PIL1

Method: Affinity Capture-MS
References: PMID 16496001

Complex: Eisosome